A compound

## Properties
- Formula: C24H38O6
- Exact mass: 422.2668
- Mol weight: 422.55

## Reactions
- Monacolin J acid + (S)-2-Methylbutanoyl-[acp] <=> this compound + Acyl-carrier protein (R11126, EC 2.3.1.238)

## Pathways
- Biosynthesis of various other secondary metabolites (map00997)
- Metabolic pathways (map01100)
- Biosynthesis of secondary metabolites (map01110)

## Modules
- Lovastatin biosynthesis, malonyl-CoA => this compound (M00893)

## Classification
- Secondary metabolites in pathway maps [br08011.html] > Biosynthetic pathways and modules of secondary metabolites
- Prodrugs [br08324.html]

This compound is Lovastatin acid.
KEGG compound C21130
Also called: Mevinolinic acid

## Cross-references
- CAS: 75225-51-3
- PubChem: 312642099
- PDB-CCD: LVA[PDBj]
